Peptidoglycan biosynthesis
KEGG reference pathway map00550
Class: Metabolism > Glycan biosynthesis and metabolism

Peptidoglycan is a macromolecule made of long aminosugar strands cross-linked by short peptides. It forms the cell wall in bacteria surrounding the cytoplasmic membrane. The glycan strands are typically comprised of repeating N-acetylglucosamine (GlcNAc) and N-acetylmuramic acid (MurNAc) disaccharides. Each MurNAc is linked to a peptide of three to five amino acid residues. Disaccharide subunits are first assembled on the cytoplasmic side of the bacterial membrane on a polyisoprenoid anchor (lipid I and II). Polymerization of disaccharide subunits by transglycosylases and cross-linking of glycan strands by transpeptidases occur on the other side of the membrane. Bacterial cell wall biosynthesis inhibitors form a major class of antibiotics.

[Reactions]
- UDP-N-acetyl-alpha-D-glucosamine => UDP-N-acetyl-3-(1-carboxyvinyl)-D-glucosamine. Reaction R00660: Phosphoenolpyruvate + UDP-N-acetyl-alpha-D-glucosamine <=> UDP-N-acetyl-3-(1-carboxyvinyl)-D-glucosamine + Orthophosphate [EC 2.5.1.7]. Catalysed by UDP-N-acetylglucosamine 1-carboxyvinyltransferase (murA, K00790). Genes: E. coli murA.
- UDP-N-acetyl-3-(1-carboxyvinyl)-D-glucosamine => UDP-N-acetylmuramate. Reaction R03191: UDP-N-acetylmuramate + NAD+ <=> UDP-N-acetyl-3-(1-carboxyvinyl)-D-glucosamine + NADH + H+ [EC 1.3.1.98]. Catalysed by UDP-N-acetylmuramate dehydrogenase (murB, K00075). Genes: E. coli murB.
- UDP-N-acetylmuramate => UDP-N-acetylmuramoyl-L-alanine. Reaction R03193: ATP + UDP-N-acetylmuramate + L-Alanine <=> ADP + Orthophosphate + UDP-N-acetylmuramoyl-L-alanine [EC 6.3.2.8]. Catalysed by UDP-N-acetylmuramate--alanine ligase (murC, K01924). Genes: E. coli murC.
- UDP-N-acetylmuramoyl-L-alanine => UDP-N-acetylmuramoyl-L-alanyl-D-glutamate. Reaction R02783: ATP + UDP-N-acetylmuramoyl-L-alanine + D-Glutamate <=> ADP + Orthophosphate + UDP-N-acetylmuramoyl-L-alanyl-D-glutamate [EC 6.3.2.9]. Catalysed by UDP-N-acetylmuramoylalanine--D-glutamate ligase (murD, K01925). Genes: E. coli murD.
- UDP-N-acetylmuramoyl-L-alanyl-D-glutamate => UDP-N-acetylmuramoyl-L-alanyl-gamma-D-glutamyl-L-lysine. Reaction R02786: ATP + UDP-N-acetylmuramoyl-L-alanyl-D-glutamate + L-Lysine <=> ADP + Orthophosphate + UDP-N-acetylmuramoyl-L-alanyl-gamma-D-glutamyl-L-lysine [EC 6.3.2.7]. Catalysed by UDP-N-acetylmuramoyl-L-alanyl-D-glutamate-L-lysine ligase (murE, K05362).
- UDP-N-acetylmuramoyl-L-alanyl-gamma-D-glutamyl-L-lysine + D-Alanyl-D-alanine => UDPMurNAc(oyl-L-Ala-D-gamma-Glu-L-Lys-D-Ala-D-Ala). Reaction R04573: ATP + UDP-N-acetylmuramoyl-L-alanyl-gamma-D-glutamyl-L-lysine + D-Alanyl-D-alanine <=> ADP + Orthophosphate + UDPMurNAc(oyl-L-Ala-D-gamma-Glu-L-Lys-D-Ala-D-Ala) [EC 6.3.2.10]. Catalysed by Alr-MurF fusion protein (alr-murF, K01798); UDP-N-acetylmuramoyl-tripeptide--D-alanyl-D-alanine ligase (murF, K01929). Genes: E. coli murF.
- UDPMurNAc(oyl-L-Ala-D-gamma-Glu-L-Lys-D-Ala-D-Ala) + di-trans,poly-cis-Undecaprenyl phosphate => MurAc(oyl-L-Ala-D-gamma-Glu-L-Lys-D-Ala-D-Ala)-diphospho-undecaprenol. Reaction R05629: UDPMurNAc(oyl-L-Ala-D-gamma-Glu-L-Lys-D-Ala-D-Ala) + di-trans,poly-cis-Undecaprenyl phosphate <=> UMP + MurAc(oyl-L-Ala-D-gamma-Glu-L-Lys-D-Ala-D-Ala)-diphospho-undecaprenol [EC 2.7.8.13]. Catalysed by phospho-N-acetylmuramoyl-pentapeptide-transferase (mraY, K01000). Genes: E. coli mraY.
- MurAc(oyl-L-Ala-D-gamma-Glu-L-Lys-D-Ala-D-Ala)-diphospho-undecaprenol => Undecaprenyl-diphospho-N-acetylmuramoyl-(N-acetylglucosamine)-L-alanyl-gamma-D-glutamyl-L-lysyl-D-alanyl-D-alanine. Reaction R05662: MurAc(oyl-L-Ala-D-gamma-Glu-L-Lys-D-Ala-D-Ala)-diphospho-undecaprenol + UDP-N-acetyl-alpha-D-glucosamine <=> Undecaprenyl-diphospho-N-acetylmuramoyl-(N-acetylglucosamine)-L-alanyl-gamma-D-glutamyl-L-lysyl-D-alanyl-D-alanine + UDP [EC 2.4.1.227]. Catalysed by UDP-N-acetylglucosamine--N-acetylmuramyl-(pentapeptide) pyrophosphoryl-undecaprenol N-acetylglucosamine transferase (murG, K02563). Genes: Arabidopsis AT1G73740; E. coli murG.
- Undecaprenyl-diphospho-N-acetylmuramoyl-(N-acetylglucosamine)-L-alanyl-gamma-D-glutamyl-L-lysyl-D-alanyl-D-alanine => Undecaprenyl-diphospho-N-acetylmuramoyl-(N-acetylglucosamine)-L-alanyl-D-isoglutaminyl-L-lysyl-D-alanyl-D-alanine. Reaction R05030: ATP + Undecaprenyl-diphospho-N-acetylmuramoyl-(N-acetylglucosamine)-L-alanyl-gamma-D-glutamyl-L-lysyl-D-alanyl-D-alanine + Ammonia <=> ADP + Orthophosphate + Undecaprenyl-diphospho-N-acetylmuramoyl-(N-acetylglucosamine)-L-alanyl-D-isoglutaminyl-L-lysyl-D-alanyl-D-alanine [EC 6.3.5.13]. Catalysed by lipid II isoglutaminyl synthase (glutamine-hydrolysing) (gatD, K07009); lipid II isoglutaminyl synthase (glutamine-hydrolysing) (murT, K23393).
- Undecaprenyl-diphospho-N-acetylmuramoyl-(N-acetylglucosamine)-L-alanyl-D-isoglutaminyl-L-lysyl-D-alanyl-D-alanine => Undecaprenyl-diphospho-N-acetylmuramoyl-(N-acetylglucosamine)-L-alanyl-D-isoglutaminyl-L-lysyl-(glycyl)-D-alanyl-D-alanine. Reaction R08776: Glycyl-tRNA(Gly) + Undecaprenyl-diphospho-N-acetylmuramoyl-(N-acetylglucosamine)-L-alanyl-D-isoglutaminyl-L-lysyl-D-alanyl-D-alanine <=> tRNA(Gly) + Undecaprenyl-diphospho-N-acetylmuramoyl-(N-acetylglucosamine)-L-alanyl-D-isoglutaminyl-L-lysyl-(glycyl)-D-alanyl-D-alanine [EC 2.3.2.16]. Catalysed by peptidoglycan pentaglycine glycine transferase (the first glycine) (femX, fmhB, K11693).
- Undecaprenyl-diphospho-N-acetylmuramoyl-(N-acetylglucosamine)-L-alanyl-D-isoglutaminyl-L-lysyl-(glycyl)-D-alanyl-D-alanine => Undecaprenyl-diphospho-N-acetylmuramoyl-(N-acetylglucosamine)-L-alanyl-D-isoglutaminyl-L-lysyl-(glycyl)3-D-alanyl-D-alanine. Reaction R08777: 2 Glycyl-tRNA(Gly) + Undecaprenyl-diphospho-N-acetylmuramoyl-(N-acetylglucosamine)-L-alanyl-D-isoglutaminyl-L-lysyl-(glycyl)-D-alanyl-D-alanine <=> 2 tRNA(Gly) + Undecaprenyl-diphospho-N-acetylmuramoyl-(N-acetylglucosamine)-L-alanyl-D-isoglutaminyl-L-lysyl-(glycyl)3-D-alanyl-D-alanine [EC 2.3.2.17]. Catalysed by peptidoglycan pentaglycine glycine transferase (the second and third glycine) (femA, K11694).
- Undecaprenyl-diphospho-N-acetylmuramoyl-(N-acetylglucosamine)-L-alanyl-D-isoglutaminyl-L-lysyl-(glycyl)3-D-alanyl-D-alanine => Undecaprenyl-diphospho-N-acetylmuramoyl-(N-acetylglucosamine)-L-alanyl-D-isoglutaminyl-L-lysyl-(glycyl)5-D-alanyl-D-alanine. Reaction R08778: 2 Glycyl-tRNA(Gly) + Undecaprenyl-diphospho-N-acetylmuramoyl-(N-acetylglucosamine)-L-alanyl-D-isoglutaminyl-L-lysyl-(glycyl)3-D-alanyl-D-alanine <=> 2 tRNA(Gly) + Undecaprenyl-diphospho-N-acetylmuramoyl-(N-acetylglucosamine)-L-alanyl-D-isoglutaminyl-L-lysyl-(glycyl)5-D-alanyl-D-alanine [EC 2.3.2.18]. Catalysed by peptidoglycan pentaglycine glycine transferase (the fourth and fifth glycine) (femB, K11695).
- Undecaprenyl-diphospho-N-acetylmuramoyl-(N-acetylglucosamine)-L-alanyl-gamma-D-glutamyl-L-lysyl-D-alanyl-D-alanine => Undecaprenyl-diphospho-N-acetylmuramoyl-(N-acetylglucosamine)-L-alanyl-gamma-D-glutamyl-L-lysyl-(L-alanyl)-D-alanyl-D-alanine. Reaction R08779: L-Alanyl-tRNA + Undecaprenyl-diphospho-N-acetylmuramoyl-(N-acetylglucosamine)-L-alanyl-gamma-D-glutamyl-L-lysyl-D-alanyl-D-alanine <=> tRNA(Ala) + Undecaprenyl-diphospho-N-acetylmuramoyl-(N-acetylglucosamine)-L-alanyl-gamma-D-glutamyl-L-lysyl-(L-alanyl)-D-alanyl-D-alanine [EC 2.3.2.10]. Catalysed by serine/alanine adding enzyme (murM, K05363).
- Undecaprenyl-diphospho-N-acetylmuramoyl-(N-acetylglucosamine)-L-alanyl-gamma-D-glutamyl-L-lysyl-(L-alanyl)-D-alanyl-D-alanine => Undecaprenyl-diphospho-N-acetylmuramoyl-(N-acetylglucosamine)-L-alanyl-gamma-D-glutamyl-L-lysyl-(L-alanyl-L-alanyl)-D-alanyl-D-alanine. Reaction R08780: L-Alanyl-tRNA + Undecaprenyl-diphospho-N-acetylmuramoyl-(N-acetylglucosamine)-L-alanyl-gamma-D-glutamyl-L-lysyl-(L-alanyl)-D-alanyl-D-alanine <=> tRNA(Ala) + Undecaprenyl-diphospho-N-acetylmuramoyl-(N-acetylglucosamine)-L-alanyl-gamma-D-glutamyl-L-lysyl-(L-alanyl-L-alanyl)-D-alanyl-D-alanine [EC 2.3.2.-]. Catalysed by alanine adding enzyme (murN, K12554).
- UDP-N-acetylmuramoyl-L-alanyl-D-glutamate => UDP-N-acetylmuramoyl-L-alanyl-gamma-D-glutamyl-meso-2,6-diaminopimelate. Reaction R02788: ATP + UDP-N-acetylmuramoyl-L-alanyl-D-glutamate + meso-2,6-Diaminoheptanedioate <=> ADP + Orthophosphate + UDP-N-acetylmuramoyl-L-alanyl-gamma-D-glutamyl-meso-2,6-diaminopimelate [EC 6.3.2.13]. Catalysed by UDP-N-acetylmuramoyl-L-alanyl-D-glutamate--2,6-diaminopimelate ligase (murE, K01928); MurE/MurF fusion protein (murEF, K15792). Genes: E. coli murE.
- UDP-N-acetylmuramoyl-L-alanyl-gamma-D-glutamyl-meso-2,6-diaminopimelate + D-Alanyl-D-alanine => UDP-N-acetylmuramoyl-L-alanyl-D-glutamyl-6-carboxy-L-lysyl-D-alanyl-D-alanine. Reaction R04617: ATP + UDP-N-acetylmuramoyl-L-alanyl-gamma-D-glutamyl-meso-2,6-diaminopimelate + D-Alanyl-D-alanine <=> ADP + Orthophosphate + UDP-N-acetylmuramoyl-L-alanyl-D-glutamyl-6-carboxy-L-lysyl-D-alanyl-D-alanine [EC 6.3.2.10]. Catalysed by Alr-MurF fusion protein (alr-murF, K01798); UDP-N-acetylmuramoyl-tripeptide--D-alanyl-D-alanine ligase (murF, K01929); MurE/MurF fusion protein (murEF, K15792). Genes: E. coli murF.
- UDP-N-acetylmuramoyl-L-alanyl-D-glutamyl-6-carboxy-L-lysyl-D-alanyl-D-alanine + di-trans,poly-cis-Undecaprenyl phosphate => Undecaprenyl-diphospho-N-acetylmuramoyl-L-alanyl-D-glutamyl-meso-2,6-diaminopimeloyl-D-alanyl-D-alanine. Reaction R05630: UDP-N-acetylmuramoyl-L-alanyl-D-glutamyl-6-carboxy-L-lysyl-D-alanyl-D-alanine + di-trans,poly-cis-Undecaprenyl phosphate <=> UMP + Undecaprenyl-diphospho-N-acetylmuramoyl-L-alanyl-D-glutamyl-meso-2,6-diaminopimeloyl-D-alanyl-D-alanine [EC 2.7.8.13]. Catalysed by phospho-N-acetylmuramoyl-pentapeptide-transferase (mraY, K01000). Genes: E. coli mraY.
- Undecaprenyl-diphospho-N-acetylmuramoyl-L-alanyl-D-glutamyl-meso-2,6-diaminopimeloyl-D-alanyl-D-alanine => Undecaprenyl-diphospho-N-acetylmuramoyl-(N-acetylglucosamine)-L-alanyl-D-glutamyl-meso-2,6-diaminopimeloyl-D-alanyl-D-alanine. Reaction R05032: Undecaprenyl-diphospho-N-acetylmuramoyl-L-alanyl-D-glutamyl-meso-2,6-diaminopimeloyl-D-alanyl-D-alanine + UDP-N-acetyl-alpha-D-glucosamine <=> Undecaprenyl-diphospho-N-acetylmuramoyl-(N-acetylglucosamine)-L-alanyl-D-glutamyl-meso-2,6-diaminopimeloyl-D-alanyl-D-alanine + UDP [EC 2.4.1.227]. Catalysed by UDP-N-acetylglucosamine--N-acetylmuramyl-(pentapeptide) pyrophosphoryl-undecaprenol N-acetylglucosamine transferase (murG, K02563). Genes: Arabidopsis AT1G73740; E. coli murG.
- UDP-N-acetylmuramoyl-L-alanine => UDP-N-acetyl-alpha-D-muramoyl-L-alanyl-L-glutamate. Reaction R12272: ATP + UDP-N-acetylmuramoyl-L-alanine + L-Glutamate <=> ADP + Orthophosphate + UDP-N-acetyl-alpha-D-muramoyl-L-alanyl-L-glutamate [EC 6.3.2.53]. Catalysed by UDP-N-acetylmuramoyl-L-alanine---L-glutamate ligase (murD2, K23169).
- UDP-N-acetyl-alpha-D-muramoyl-L-alanyl-L-glutamate => UDP-N-acetylmuramoyl-L-alanyl-D-glutamate. Reaction R12271: ATP + UDP-N-acetyl-alpha-D-muramoyl-L-alanyl-L-glutamate + H2O <=> AMP + Diphosphate + UDP-N-acetylmuramoyl-L-alanyl-D-glutamate [EC 5.1.1.23]. Catalysed by UDP-N-acetyl-alpha-D-muramoyl-L-alanyl-L-glutamate epimerase (murL, K23170).
- UDP-N-acetyl-3-(1-carboxyvinyl)-D-glucosamine => UDP-N-acetylmuramate. Reaction R03192: UDP-N-acetylmuramate + NADP+ <=> UDP-N-acetyl-3-(1-carboxyvinyl)-D-glucosamine + NADPH + H+ [EC 1.3.1.98]. Catalysed by UDP-N-acetylmuramate dehydrogenase (murB, K00075). Genes: E. coli murB.
- D-Alanine <=> D-Alanyl-D-alanine. Reaction R01150: ATP + 2 D-Alanine <=> ADP + Orthophosphate + D-Alanyl-D-alanine [EC 6.3.2.4]. Catalysed by D-alanine-D-alanine ligase (ddl, K01921). Genes: E. coli ddlB, ddlA.
- di-trans,poly-cis-Undecaprenol => di-trans,poly-cis-Undecaprenyl phosphate. Reaction R05626: ATP + di-trans,poly-cis-Undecaprenol <=> ADP + di-trans,poly-cis-Undecaprenyl phosphate [EC 2.7.1.66]. Catalysed by undecaprenol kinase (dgkA, K00887).
- trans,trans-Farnesyl diphosphate => di-trans,poly-cis-Undecaprenyl diphosphate. Reaction R06447: trans,trans-Farnesyl diphosphate + 8 Isopentenyl diphosphate <=> di-trans,poly-cis-Undecaprenyl diphosphate + 8 Diphosphate [EC 2.5.1.31]. Catalysed by undecaprenyl diphosphate synthase (uppS, K00806). Genes: E. coli ispU.
- di-trans,poly-cis-Undecaprenyl diphosphate => di-trans,poly-cis-Undecaprenyl phosphate. Reaction R05627: di-trans,poly-cis-Undecaprenyl diphosphate + H2O <=> di-trans,poly-cis-Undecaprenyl phosphate + Orthophosphate [EC 3.6.1.27]. Catalysed by undecaprenyl-diphosphatase (bacA, K06153); undecaprenyl-diphosphatase (bcrC, K19302). Genes: E. coli bacA, ybjG.

[Other orthologs on the map]
- penicillin-binding protein 2B (pbp2B, penA, K00687)
- penicillin-binding protein 2 prime (mecA, K02545) [EC 3.4.16.4]
- cell division protein FtsI (penicillin-binding protein 3) (ftsI, K03587) [EC 3.4.16.4]: E. coli ftsI
- peptidoglycan glycosyltransferase (ftsW, spoVE, K03588) [EC 2.4.99.28]: E. coli ftsW
- penicillin-binding protein 1B (pbp1b, K03693)
- peptidoglycan glycosyltransferase (mtgA, K03814) [EC 2.4.99.28]: E. coli mtgA
- monofunctional glycosyltransferase (sgtB, K04478) [EC 2.4.99.28]
- penicillin-binding protein A (pbpA, K05364)
- penicillin-binding protein 1B (mrcB, K05365) [EC 2.4.99.28, 3.4.16.4]: E. coli mrcB
- penicillin-binding protein 1A (mrcA, K05366) [EC 2.4.99.28, 3.4.16.4]: E. coli mrcA
- penicillin-binding protein 1C (pbpC, K05367) [EC 2.4.99.28]: E. coli pbpC
- penicillin-binding protein 2 (mrdA, K05515) [EC 3.4.16.4]: E. coli mrdA
- peptidoglycan glycosyltransferase (rodA, mrdB, K05837) [EC 2.4.99.28]: E. coli mrdB
- serine-type D-Ala-D-Ala carboxypeptidase (penicillin-binding protein 5/6) (dacC, dacA, K07258) [EC 3.4.16.4]: E. coli dacA, dacC, dacD
- serine-type D-Ala-D-Ala carboxypeptidase/endopeptidase (penicillin-binding protein 4) (dacB, K07259) [EC 3.4.16.4, 3.4.21.-]: E. coli dacB
- zinc D-Ala-D-Ala carboxypeptidase (vanY, K07260) [EC 3.4.17.14]
- stage V sporulation protein D (sporulation-specific penicillin-binding protein) (spoVD, K08384)
- penicillin-binding protein 2B (pbpB, K08724)
- monofunctional glycosyltransferase (sgtA, K12551) [EC 2.4.99.28]
- penicillin-binding protein 1 (pbpA, K12552) [EC 3.4.-.-]
- penicillin-binding protein 3 (pbp3, K12553) [EC 3.4.-.-]
- penicillin-binding protein 2A (pbp2A, K12555) [EC 2.4.99.28, 3.4.16.4]
- penicillin-binding protein 2X (pbp2X, K12556)
- penicillin-binding protein (pbp5, pbp4, K18149)
- penicillin-binding protein 4 (pbpD, K18770) [EC 2.4.99.28, 3.4.16.4]
- zinc D-Ala-D-Ala dipeptidase/carboxypeptidase (vanXY, K18866) [EC 3.4.13.22, 3.4.17.14]
- penicillin-binding protein 2D (pbpG, K21464) [EC 2.4.99.28, 3.4.16.4]
- penicillin-binding protein A (pbpA, K21465)
- penicillin-binding protein H (pbpH, K21466)
- serine-type D-Ala-D-Ala carboxypeptidase (pbp4b, K21469) [EC 3.4.16.4]: E. coli yfeW

[Other compounds on the map]
- Crosslinked peptidoglycan (C05896)

[Related pathways]
- D-Amino acid metabolism (map00470)
- Amino sugar and nucleotide sugar metabolism (map00520)
- Terpenoid backbone biosynthesis (map00900)

[References]
- Bouhss A et al. The biosynthesis of peptidoglycan lipid-linked intermediates. FEMS Microbiol Rev 32:208-33 (2008) doi:10.1111/j.1574-6976.2007.00089.x
- Lloyd AJ et al. Characterization of tRNA-dependent peptide bond formation by MurM in the synthesis of Streptococcus pneumoniae peptidoglycan. J Biol Chem 283:6402-17 (2008) doi:10.1074/jbc.M708105200
- Barreteau H et al. Cytoplasmic steps of peptidoglycan biosynthesis. FEMS Microbiol Rev 32:168-207 (2008) doi:10.1111/j.1574-6976.2008.00104.x
- van Heijenoort J. Recent advances in the formation of the bacterial peptidoglycan monomer unit. Nat Prod Rep 18:503-19 (2001) doi:10.1039/a804532a
- van Heijenoort  J. Formation of the glycan chains in the synthesis of bacterial peptidoglycan. Glycobiology 11:25R-36R (2001) doi:10.1093/glycob/11.3.25R
- PubMed ids linked to this entry: 11320055, 11699883, 18077448, 18081839, 18266853
